# Cephaeline
KEGG compound C09390

[Properties]
- Formula: C28H38N2O4
- Exact mass: 466.2832
- Mol weight: 466.61

[Reactions]
- 7'-O-Demethylcephaeline + S-Adenosyl-L-methionine <=> Cephaeline + S-Adenosyl-L-homocysteine (R11685, EC 2.1.1.395, 2.1.1.-)
- Cephaeline + S-Adenosyl-L-methionine <=> Emetine + S-Adenosyl-L-homocysteine (R11686, EC 2.1.1.396, 2.1.1.-)

[Pathways]
- Isoquinoline alkaloid biosynthesis (map00950)
- Biosynthesis of alkaloids derived from shikimate pathway (map01063)
- Biosynthesis of secondary metabolites (map01110)

[Classification]
- Phytochemical compounds > Alkaloids > Alkaloids derived from tyrosine > Isoquinoline alkaloids

[Cross-references]
- CAS: 483-17-0
- PubChem: 11581
- KNApSAcK: C00001835
- PDB-CCD: K16[PDBj]
- NIKKAJI: J5.985D
